Candidate Homo sapiens genes, from OCR of the figure and alias matching: SLTM, PRKCE, MAPK3, MAPK1, PRKCG, PRKCI, PRKCB, PRKCD, PRKD3, PRKCA, PRKCQ, PRKCZ, PRKCH

Caption: A proposed pathway for the protective effects of metformin against DM-induced disorders on atrial SK2 and SK3 channels. DM induces an excessive activitiy of PKC which is followed by a sequential activation of ERK and causes disorders of atrial SK2 and SK3 channels. Metformin treatment leads to a sequential inhibition on the activities of PKC and ERK and results in an improvement on the disorders
Paper: Metformin regulates atrial SK2 and SK3 expression through inhibiting the PKC/ERK signaling pathway in type 2 diabetic rats. Chang-He Liu, et al. BMC Cardiovasc Disord. 2018;18:236. PMC6293565, F5
Pathway figure: Proposed pathway for the protective effects of metformin against DM-induced disorders on atrial SK2 and SK3 channels
